Organism: Homo sapiens
Source: miRTarBase
Content: experimentally tested microRNA to target interactions; genes are those of the organism named

Weak evidence from HITS-CLIP, PMID 19536157 (32):
METTL15 TRAF1 ACOT2 SIT1 GSR PIGG CDT1 NLRP12 KLHL11 NECAB3 RAB3C SAPCD2 TMEM151A LSG1 MAFK FLYWCH2 BRMS1 OPA3 HLCS NAT14 MOB3A ANKRD18A NUDT18 ZNF236 MTRF1L
PDLIM5 AJAP1 EGLN2 GYG2 ASB7 BTBD9 IDH2

Weak evidence from HITS-CLIP, PMID 23313552 (17):
ANGPTL3, C14orf119, C20orf144, CFAP107, CNDP1, FAM151B, FITM2, MOG, MYPN, NCKAP1, NKD1, PARD3, PSMB9, SAR1A, SLC35E1, THEM4, ZNF573

Weak evidence from HITS-CLIP, PMID 23706177 (1):
GJD3

Weak evidence from HITS-CLIP, PMID 23824327 (192):
ABCB5, ACO1, AGMO, AGO3, AKR7A2, ALDH6A1, ANGPTL7, AP1S3, APOH, APTX, ARHGAP29, ARL10, ASB16, ATAD3C, ATG14, BHMT2, BMPR1A, C2CD2L, C3orf62, CABP4, CAVIN4, CENPM, CEP104, CISD2, COMMD2,
COMMD9, DCAF10, DCP1A, DDX19B, DENND5B, DFFA, DIO2, DTWD2, DUOX2, E2F2, ENSA, EXOSC10, FAIM2, FAM153B, FAM229B, FAM241A, FCHSD2, FEM1A, FKBP5, FKTN, GALNT10, GAN, GARIN1A, GATA6, GGPS1,
GGT7, GLYAT, GNB4, GNPNAT1, GPR155, GRK3, GSTM3, GTF2H5, HIP1, HMGB1, HPSE, IFT38, IGLON5, IKZF3, IMP4, INO80, IQSEC1, JPH2, KCNMB1, KDELR1, KIAA1586, KLHL27, KRABD2, LAX1, LETM2,
LIAS, LINC02902, LMBR1L, LRIF1, LRIG2, LRP10, LRRC58, LYRM2, MACC1, MAP3K9, MARCHF7, MCL1, MCM4, MCM8, MED28, METTL14, METTL21A, MEX3A, MFAP5, MRE11, MRPL17, MSANTD4, MTA3, MTO1, MYLK3,
MYOZ3, NARS1, NDUFV3, NPR1, NQO2, NT5C2, OCIAD2, OGFOD1, ORAI2, ORC6, OXA1L, PAIP2B, PAK4, PALD1, PANK3, PCCB, PCDHA6, PDLIM3, PEX26, PHAX, PIGO, PIWIL1, PKNOX2, PLEKHA2, PLEKHM3,
POC1A, POFUT4, POLR3G, PRPF4, PTAFR, RAB40B, RACGAP1, RAPGEF1, RDH13, REEP2, RILPL1, RNF19B, RPL37, RTTN, SEC23IP, SERPINH1, SLC10A6, SLC22A9, SLC25A45, SLC35B3, SLC38A5, SLC4A4, SLC7A11, SLFN13, SMAGP,
SMCR8, SNAP29, SNRPD1, SORBS2, SORD, SPN, SSBP2, ST3GAL2, SVOP, SYAP1, TAF1B, TIMM8A, TLCD2, TMEM168, TMEM170A, TOP3A, TPGS1, TRIM35, TTLL12, TUBD1, TUBGCP5, TXNL1, UBXN7, UGGT1, USP49,
VEZT, VPS52, VTA1, WWC2, ZDHHC15, ZNF106, ZNF333, ZNF347, ZNF417, ZNF517, ZNF561, ZNF677, ZNF716, ZNF8, ZNF860, ZSCAN16, ZSCAN2

Weak evidence from HITS-CLIP, PMID 24906430 (8):
- CRISPLD2 (cysteine rich secretory protein LCCL domain containing 2)
- DARS2 (aspartyl-tRNA synthetase 2, mitochondrial)
- LIMS1 (LIM zinc finger domain containing 1)
- RNF149 (ring finger protein 149)
- RRP36 (ribosomal RNA processing 36)
- STPG1 (sperm tail PG-rich repeat containing 1)
- TMOD3 (tropomodulin 3)
- ZKSCAN1 (zinc finger with KRAB and SCAN domains 1)

Weak evidence from HITS-CLIP, PMID 27418678 (6):
- CACNA1A (calcium voltage-gated channel subunit alpha1 A)
- CCDC69 (coiled-coil domain containing 69)
- HAUS3 (HAUS augmin like complex subunit 3)
- OSBPL10 (oxysterol binding protein like 10)
- PRRT2 (proline rich transmembrane protein 2)
- TSPAN14 (tetraspanin 14)

Weak evidence from HITS-CLIP, PMID 28735896 (1):
- TMCC2 (transmembrane and coiled-coil domain family 2)

Weak evidence from PAR-CLIP, PMID 20371350 (4):
- BTN2A2 (butyrophilin subfamily 2 member A2)
- EFEMP2 (EGF-like fibulin extracellular matrix protein 2)
- POU2F1 (POU class 2 homeobox 1)
- ZNF786 (zinc finger protein 786)

Weak evidence from PAR-CLIP, PMID 21572407 (4):
RGS17, SLC6A8, ZBTB24, SAMD8

Weak evidence from PAR-CLIP, PMID 22012620 (3):
- EFNA5 (ephrin A5)
- PRMT7 (protein arginine methyltransferase 7)
- TAB1 (TGF-beta activated kinase 1 (MAP3K7) binding protein 1)

Weak evidence from PAR-CLIP, PMID 23446348 (2):
- PALM2AKAP2 (PALM2 and AKAP2 fusion)
- MFN1 (mitofusin 1)

Weak evidence from PAR-CLIP, PMID 23592263 (13):
ABL2 AEN CDC25A CES2 CTNS MAPK1 NKX2-2 NT5C1B NT5C1B-RDH14 SLC23A1 SLC26A2 TESK2 THY1

Weak evidence from PAR-CLIP, PMID 23708386 (1):
- AGTPBP1 (ATP/GTP binding carboxypeptidase 1)

Weak evidence from PAR-CLIP, PMID 24398324 (1):
- TSLIG3A (tRNA splicing ligase complex subunit 3A)

Weak evidence from PAR-CLIP, PMID 26701625 (11):
ALDOA, AURKA, C1RL, GIGYF1, GRB2, MRPS18A, RGP1, SLC7A5, TXNRD3, ZFP36, ZSWIM4

Weak evidence from PAR-CLIP, PMID 27292025 (24):
ABCG8, BAIAP2L1, CENPI, CNNM1, DNASE2, ERCC6L2, ETFDH, GTF3C6, ITGA2, JPT2, KDSR, KIAA0408, LMAN2L, LUC7L3, METTL2B, NUP42, PIAS2, RABGAP1L, RFC2, TIRAP, TMEM154, TPRG1L, UGGT2, ZNF556

microRNA: hsa-miR-6829-3p
